Transcription factor: HMX2 (H6 family homeobox 2)
Species: Homo sapiens
Database: CollecTRI
Content: signed transcription factor to target gene interactions collected from curated and text-mined resources

Targets with no sign in the literature, counted as activated by default (1):
- SLC26A9 (solute carrier family 26 member 9): ExTRI, NTNU curated; PMID 20171206
